Rbs1 binds 5′-UTR in PCL5 mRNA, downregulates Pcl5 synthesis
GO-CAM causal activity model. Organism: Saccharomyces cerevisiae S288C.
Gene products: PCL5, RBS1

Activities:
1. mRNA 5'-UTR binding, enabled by RBS1 [PMID 34688816]
   input: PCL5 [PMID 34688816]
   occurs in: nucleus [PMID 25605335]